3-Hydroxypimelyl-CoA (cpd04103) in ModelSEED biochemistry

formula C28H41N7O20P3S, charge -5, mass 921.0; SMILES CC(C)(COP(=O)([O-])OP(=O)([O-])OC[C@H]1O[C@@H](n2cnc3c(N)ncnc32)[C@H](O)[C@@H]1OP(=O)([O-])[O-])[C@@H](O)C(=O)NCCC(=O)NCCSC(=O)CC(O)CCCC(=O)[O-]; InChIKey VGEBXBQECGWCRH-JXUSAFQPSA-I

Synonyms: 3'-phosphonatoadenosine 5'-{3-[(3R)-4-{[3-({2-[(6-carboxylato-3-hydroxyhexanoyl)sulfanyl]ethyl}amino)-3-oxopropyl]amino}-3-hydroxy-2,2-dimethyl-4-oxobutyl] diphosphate}; 3-Hydroxypimeloyl-CoA; 3-hydroxy-6-carboxyhexanoyl-CoA; 3-hydroxypimeloyl-CoA; 5-hydroxy-7-oxoheptanoyl-CoA

KEGG C06714; MetaCyc 3-HYDROXYPIMELYL-COA; ChEBI 57343; BiGG 3hpimcoa

Formed in:
- H2O + 6-Oxo-2-hydroxycyclohexane-1-carboxyl-CoA <=> H+ + 3-Hydroxypimelyl-CoA (rxn03872, EC 3.1.2.-, 3.7.1.21)
- H2O + 6-Carboxyhex-2-enoyl-CoA <=> 3-Hydroxypimelyl-CoA (rxn03880, EC 4.2.1.-)
Consumed in:
- NAD + 3-Hydroxypimelyl-CoA <=> NADH + H+ + 3-Ketopimelyl-CoA (rxn03617, EC 1.1.1.259)
- H+ + 3-Hydroxypimelyl-CoA => 2 H2O + 6-Ketoxycyclohex-1-ene-1-carboxyl-CoA (rxn03873, EC 3.7.1.-, 3.7.1.21)